Drug: Xenon (JAN)
KEGG drug D01901
Also called: Xenopure (TN)

## Properties
* Formula: Xe
* Exact mass: 131.9042
* Mol weight: 131.29

## Efficacy
* Diagnostic

## Classification
* Anatomical Therapeutic Chemical (ATC) classification > N NERVOUS SYSTEM > N01 ANESTHETICS > N01A ANESTHETICS, GENERAL > N01AX Other general anesthetics > N01AX15 Xenon
* Anatomical Therapeutic Chemical (ATC) classification > V VARIOUS > V04 DIAGNOSTIC AGENTS > V04C OTHER DIAGNOSTIC AGENTS > V04CX Other diagnostic agents > V04CX12 Xenon
* Therapeutic category of drugs in Japan > 7  Agents not mainly for therapeutic purpose > 72  Intracorporeal diagnostic agents > 729  Miscellaneous > 7290  Miscellaneous

## Comment
* Same as: C13373
* Therapeutic category: 7290
* ATC code: N01AX15 V04CX12
* Chemical structure group: DG00799
* Product (DG00799): D01901<JP> D06339<US> D12496<US>

## Cross-references
* CAS: 7440-63-3
* PubChem: 7848963
* ChEBI: 49956
* PDB-CCD: XE[PDBj]
* NIKKAJI: J43.586D
